MNXR134373: Hydrogen selenide:NADP+ oxidoreductase

Reaction: selenite + 4 NADPH = hydrogenselenide + 4 NADP(+) + 3 H2O
Not balanced or not checked.
EC numbers: 1.8.1.2 (assimilatory sulfite reductase (NADPH))

The same reaction in each source database:
- ModelSEED rxn02570 (Hydrogen selenide:NADP+ oxidoreductase): 3 H2O + 4 NADP + Selenide = 4 NADPH + 3 H+ + Selenite
